p2rx3b (ZFIN:ZDB-GENE-030319-3)
GO-CAM causal activity model. Organism: Danio rerio.

Annotated activities:
- p2rx3b has extracellularly ATP-gated monoatomic cation channel activity [PMID 14580944]
- p2rx3b acts causally upstream of or within monoatomic cation transport [PMID 14580944]